Equation: 2-butyloctyl sulfate + H2O = 2-butyloctan-1-ol + sulfate + H(+)
Participants:
- 2-butyloctyl sulfate: CHEBI:155873; formula C12H25O4S, charge -1; SMILES CCCCCCC(CCCC)COS(=O)(=O)[O-]
- H2O [water]: CHEBI:15377; formula H2O, charge 0; SMILES O
- 2-butyloctan-1-ol [2-butyl-1-octanol]: CHEBI:84235; formula C12H26O, charge 0; SMILES CCCCCCC(CO)CCCC
- sulfate: CHEBI:16189; formula O4S, charge -2; SMILES O=S(=O)([O-])[O-]
- H(+) [hydron]: CHEBI:15378; formula H, charge 1; SMILES [H+]
Reaction SMILES (left to right): CCCCCCC(CCCC)COS(=O)(=O)[O-].[H]O[H]>>CCCCCCC(CO)CCCC.O=S(=O)([O-])[O-].[H+]
Status: approved, chemically balanced.
General form of 1 reaction(s):
- (2E,6E)-farnesyl diphosphate = (E,R)-alpha-bisabolene + diphosphate (RHEA:25436)

Literature: PMID:24352732, PMID:11772605

Enzyme classification: EC 3.1.6.22, branched primary-alkylsulfatase
Cross-references: MetaCyc RXN-20156; KEGG R12798
Rhea entry RHEA:68464.
